Automatic matches of the figure's words to Homo sapiens gene names (unchecked): BLM, LPO, NLRP3, CAT

Caption: Effects of mangiferin on respiratory tract infection. The diagram represents a variety of stress stimuli, for example, Bleomycin, LPS, B(a)P, environmental pollutants, etc. that mediate pyroptosis, inflammation, and oxidative stress, which ultimately lead to lung damage. Stress stimuli activate the NLRP3 inflammasome and NF‐κB pathway, which triggers tumor necrosis factor‐α (TNF‐α), interleukin (IL)‐1β, IL‐6, IL‐18, and MCP‐1, causing inflammation and eventually lung damage, and mangiferin acts by inhibiting NF‐κB and activation of the NLRP3 inflammasome. Mangiferin also activates the Nrf2/HO‐1 pathway and produces antioxidant enzymes like HO‐1, SOD, GPx, GST, CAT, GR, QR, and inhibits ROS production, eventually LPO, MDA release, thus inhibiting oxidative stress. In addition, TGF‐β1 causes accumulation of ECM and expressing α‐SMA. Thus, the lungs become protected by mangiferin, which is known to suppress the cascades of fibrosis
Paper: Mangiferin Against Respiratory Diseases: Pharmacological Targets and Prospects. Kazi Ahsan Ahmed, et al. Pharmacol Res Perspect. 2025 Aug;13(4). PMC12335824, F4
Pathway figure: Mangiferin on respiratory tract infection
